Organism: Ralstonia nicotianae (strain ATCC BAA-1114 / GMI1000) (Ralstonia solanacearum)

Sub-pathway: L-ornithine and N-acetyl-L-glutamate from L-glutamate and N(2)-acetyl-L-ornithine (cyclic)
Step 1 of 1: Arginine biosynthesis bifunctional protein ArgJ, gene argJ (RSc2833), UniProt Q8XVJ7, EC 2.3.1.35, 2.3.1.1
  N(2)-acetyl-L-ornithine + L-glutamate = N-acetyl-L-glutamate + L-ornithine [RHEA:15349]
  L-glutamate + acetyl-CoA = N-acetyl-L-glutamate + CoA + H(+) [RHEA:24292]
  Location: Cytoplasm
  Evidence for the pathway: by sequence model

Sub-pathway: N(2)-acetyl-L-ornithine from L-glutamate
Step 1 of 4: Amino-acid acetyltransferase, gene argA (RSc1250), UniProt Q8XZZ5, EC 2.3.1.1
  L-glutamate + acetyl-CoA = N-acetyl-L-glutamate + CoA + H(+) [RHEA:24292]
  Location: Cytoplasm
Step 1 of 4: Arginine biosynthesis bifunctional protein ArgJ, gene argJ (RSc2833), UniProt Q8XVJ7, EC 2.3.1.35, 2.3.1.1
  N(2)-acetyl-L-ornithine + L-glutamate = N-acetyl-L-glutamate + L-ornithine [RHEA:15349]
  L-glutamate + acetyl-CoA = N-acetyl-L-glutamate + CoA + H(+) [RHEA:24292]
  Location: Cytoplasm
  Function: Catalyzes two activities which are involved in the cyclic version of arginine biosynthesis: the synthesis of N-acetylglutamate from glutamate and acetyl-CoA as the acetyl donor, and of ornithine by transacetylation between N(2)-acetylornithine and glutamate.
  Evidence for the pathway: by sequence model
Step 2 of 4: Acetylglutamate kinase, gene argB (RSc0033), UniProt Q8Y3E7, EC 2.7.2.8
  N-acetyl-L-glutamate + ATP = N-acetyl-L-glutamyl 5-phosphate + ADP [RHEA:14629]
  Location: Cytoplasm
  Evidence for the pathway: by sequence model
Step 3 of 4: N-acetyl-gamma-glutamyl-phosphate reductase, gene argC (RSc0142), UniProt Q8Y339, EC 1.2.1.38
  N-acetyl-L-glutamate 5-semialdehyde + phosphate + NADP(+) = N-acetyl-L-glutamyl 5-phosphate + NADPH + H(+) [RHEA:21588]
  Location: Cytoplasm
  Evidence for the pathway: by sequence model
Step 4 of 4: Acetylornithine aminotransferase, gene argD (RSc2435), UniProt Q8XWN8, EC 2.6.1.11
  N(2)-acetyl-L-ornithine + 2-oxoglutarate = N-acetyl-L-glutamate 5-semialdehyde + L-glutamate [RHEA:18049]
  Cofactors: pyridoxal 5'-phosphate
  Location: Cytoplasm
  Evidence for the pathway: by sequence model

Sub-pathway: carbamoyl phosphate from bicarbonate
Step 1 of 1: Carbamoyl phosphate synthase small chain, gene carA (RSc1519), UniProt Q8XZ85, EC 6.3.5.5
  hydrogencarbonate + L-glutamine + 2 ATP + H2O = carbamoyl phosphate + L-glutamate + 2 ADP + phosphate + 2 H(+) [RHEA:18633]
  L-glutamine + H2O = L-glutamate + NH4(+) [RHEA:15889]
  Evidence for the pathway: by sequence model
Step 1 of 1: Carbamoyl phosphate synthase large chain, gene carB (RSc1521), UniProt Q8XZ83, EC 6.3.4.16, 6.3.5.5
  hydrogencarbonate + L-glutamine + 2 ATP + H2O = carbamoyl phosphate + L-glutamate + 2 ADP + phosphate + 2 H(+) [RHEA:18633]
  hydrogencarbonate + NH4(+) + 2 ATP = carbamoyl phosphate + 2 ADP + phosphate + 2 H(+) [RHEA:18029]
  Cofactors: Mg(2+), Mn(2+)
  Function: Large subunit of the glutamine-dependent carbamoyl phosphate synthetase (CPSase). CPSase catalyzes the formation of carbamoyl phosphate from the ammonia moiety of glutamine, carbonate, and phosphate donated by ATP, constituting the first step of 2 biosynthetic pathways, one leading to arginine and/or urea and the other to pyrimidine nucleotides. The large subunit (synthetase) binds the substrates ammonia (free or transferred from glutamine from the small subunit), hydrogencarbonate and ATP and carries out an ATP-coupled ligase reaction, activating hydrogencarbonate by forming carboxy phosphate which reacts with ammonia to form carbamoyl phosphate.
  Evidence for the pathway: by sequence model

Sub-pathway: L-arginine from L-ornithine and carbamoyl phosphate
Step 1 of 3: Ornithine carbamoyltransferase, gene argF (RSc2554), UniProt Q8XWC0, EC 2.1.3.3
  carbamoyl phosphate + L-ornithine = L-citrulline + phosphate + H(+) [RHEA:19513]
  Location: Cytoplasm
  Function: Reversibly catalyzes the transfer of the carbamoyl group from carbamoyl phosphate (CP) to the N(epsilon) atom of ornithine (ORN) to produce L-citrulline.
  Evidence for the pathway: by sequence model
Step 2 of 3: Argininosuccinate synthase, gene argG (RSc2553), UniProt Q8XWC1, EC 6.3.4.5
  L-citrulline + L-aspartate + ATP = 2-(N(omega)-L-arginino)succinate + AMP + diphosphate + H(+) [RHEA:10932]
  Location: Cytoplasm
Step 3 of 3: Argininosuccinate lyase, gene argH (RSc2363), UniProt Q8XWV7, EC 4.3.2.1
  2-(N(omega)-L-arginino)succinate = fumarate + L-arginine [RHEA:24020]
  Location: Cytoplasm
  Evidence for the pathway: by sequence model

Pathway: L-arginine biosynthesis (amino-acid biosynthesis) in Ralstonia nicotianae (strain ATCC BAA-1114 / GMI1000) (Ralstonia solanacearum).
